Curated chemical-gene interactions, Comparative Toxicogenomics Database
Organism: Salmo salar

Effects on cell and tissue processes:
- [Dichlorodiphenyl Dichloroethylene affects lipid metabolic process] which results in increased abundance of the compound, in Hepatocytes, Cells, Cultured (PMID 29148584)
- [Glyphosate results in decreased regulation of cellular metabolic process] which results in increased abundance of the compound, in Hepatocytes (PMID 35429611)
- [[Chlorpyrifos co-treated with Arachidonic Acid] affects unsaturated fatty acid biosynthetic process] which results in decreased abundance of the compound, in Hepatocytes (PMID 31536758)
- [[Chlorpyrifos co-treated with Eicosapentaenoic Acid] affects unsaturated fatty acid biosynthetic process] which results in decreased abundance of the compound, in Hepatocytes (PMID 31536758)
- [[Chlorpyrifos co-treated with Eicosapentaenoic Acid co-treated with Arachidonic Acid] affects unsaturated fatty acid biosynthetic process] which results in decreased abundance of the compound, in Hepatocytes (PMID 31536758)
- [Chlorpyrifos results in decreased unsaturated fatty acid biosynthetic process] which results in decreased abundance of the compound, in Hepatocytes (PMID 31536758)
- [Eicosapentaenoic Acid affects unsaturated fatty acid biosynthetic process] which results in decreased abundance of the compound, in Hepatocytes (PMID 31536758)

Compound: alpha-Linolenic Acid (MeSH D017962)
